# NAD(P)H:quinone oxidoreductase, chloroplasts and cyanobacteria
KEGG module M00145
Class: Pathway modules > Energy metabolism > ATP synthesis

Reaction steps:
Step 1: Ubiquinone + NADH + H+ => Ubiquinol + NAD+. Ubiquinone + NADH + H+ + 4 H+ <=> Ubiquinol + NAD+ + 4 H+ (R11945, EC 7.1.1.2); catalysed by NAD(P)H-quinone oxidoreductase subunit 1 (ndhA, K05572), NAD(P)H-quinone oxidoreductase subunit 2 (ndhB, K05573), NAD(P)H-quinone oxidoreductase subunit 3 (ndhC, K05574), NAD(P)H-quinone oxidoreductase subunit 4 (ndhD, K05575), NAD(P)H-quinone oxidoreductase subunit 4L (ndhE, K05576), NAD(P)H-quinone oxidoreductase subunit 5 (ndhF, K05577), NAD(P)H-quinone oxidoreductase subunit 6 (ndhG, K05578), NAD(P)H-quinone oxidoreductase subunit H (ndhH, K05579), NAD(P)H-quinone oxidoreductase subunit I (ndhI, K05580), NAD(P)H-quinone oxidoreductase subunit J (ndhJ, K05581), NAD(P)H-quinone oxidoreductase subunit K (ndhK, K05582), NAD(P)H-quinone oxidoreductase subunit L (ndhL, K05583), NAD(P)H-quinone oxidoreductase subunit M (ndhM, K05584), NAD(P)H-quinone oxidoreductase subunit N (ndhN, K05585). Genes: Arabidopsis ndhA, ndhB, ndhC, ndhD, ndhE, ndhF, ndhG, ndhH, ndhI, ndhJ, ndhK.

Required orthologs, block by block:
Step 1: complex of NAD(P)H-quinone oxidoreductase subunit 3 (ndhC, K05574) + NAD(P)H-quinone oxidoreductase subunit K (ndhK, K05582) + NAD(P)H-quinone oxidoreductase subunit J (ndhJ, K05581) + NAD(P)H-quinone oxidoreductase subunit H (ndhH, K05579) + NAD(P)H-quinone oxidoreductase subunit 1 (ndhA, K05572) + NAD(P)H-quinone oxidoreductase subunit I (ndhI, K05580) + NAD(P)H-quinone oxidoreductase subunit 6 (ndhG, K05578) + NAD(P)H-quinone oxidoreductase subunit 4L (ndhE, K05576) + NAD(P)H-quinone oxidoreductase subunit 5 (ndhF, K05577) + NAD(P)H-quinone oxidoreductase subunit 4 (ndhD, K05575) + NAD(P)H-quinone oxidoreductase subunit 2 (ndhB, K05573) + optionally NAD(P)H-quinone oxidoreductase subunit L (ndhL, K05583) + optionally NAD(P)H-quinone oxidoreductase subunit M (ndhM, K05584) + optionally NAD(P)H-quinone oxidoreductase subunit N (ndhN, K05585)

Logical definition:
K05574+K05582+K05581+K05579+K05572+K05580+K05578+K05576+K05577+K05575+K05573-K05583-K05584-K05585

Organisms with the complete set:
- 323 genomes: Bacteria 201, Plants 119, Other 3
- Including Arabidopsis thaliana (thale cress)

Pathways:
- Oxidative phosphorylation (map00190)
- Metabolic pathways (map01100)
